Reactions and enzymes of one metabolic pathway
1. sulfite + O2 + H2O = sulfate + H2O2
   enzyme: sulfite oxidase (EC 1.8.3.1) [Homo sapiens SUOX; Mus musculus Suox; Arabidopsis thaliana SOX]
   note: natural substrates
   ids: KEGG R00533; MetaCyc SULFITE-OXIDASE-RXN; BRENDA BR36932
Gene names in square brackets are Swiss-Prot proteins with that EC number.

Pathway: sulfite oxidation IV (sulfite oxidase) (MetaCyc pathway; reactions matched in BKMS-react)